A KEGG ortholog group

Diseases:
- Megaloencephalic leukoencephalopathy with subcortical cysts (H00875)

Functional classification:
- KEGG Orthology (KO) > Brite Hierarchies > Protein families: signaling and cellular processes > Exosome
- KEGG Orthology (KO) > Brite Hierarchies > Protein families: signaling and cellular processes > G protein-coupled receptors
- Exosome > Exosomal proteins > Exosomal proteins of breast milk
- G protein-coupled receptors > Metabotropic glutamate receptor family > Orphan GPRC5

Name of this ortholog: G protein-coupled receptor family C group 5 member B
KEGG ortholog K04619
Symbol: GPRC5B

Genes in model organisms:
- Homo sapiens (human): GPRC5B
- Mus musculus (house mouse): Gprc5b
- Rattus norvegicus (rat): Gprc5b
- Danio rerio (zebrafish): gprc5bb, gprc5ba

References:
- Robbins MJ et al. Molecular cloning and characterization of two novel retinoic acid-inducible orphan G-protein-coupled receptors (GPRC5B and GPRC5C). Genomics 67:8-18 (2000) doi:10.1006/geno.2000.6226
